MNXR201357: reaction in the MetaNetX namespace

Reaction: reduced [NADPH--hemoprotein reductase] (MNXM1090405) + 6-deoxoteasterone (MNXM735212) + O2 (MNXM735438) = oxidized [NADPH--hemoprotein reductase] (MNXM1090406) + 6alpha-hydroxyteasterone (MNXM147864) + H2O (WATER)
Not balanced or not checked.

The same reaction in each source database:
- Rhea 69959: 6-deoxoteasterone + reduced [NADPH--hemoprotein reductase] + O2 = 6alpha-hydroxyteasterone + oxidized [NADPH--hemoprotein reductase] + H2O + H(+)
